Category: Protein kinase superfamily, Alpha-type protein kinase
Organism: Homo sapiens
Source: UniProt family, family

Members (4):
ALPK1, ALPK2, ALPK3, EEF2K